2,3,4,5-Tetrahydro-7,8-dihydroxy-1-phenyl-1H-3-benzazepine
Aedes aegypti, Comparative Toxicogenomics Database, MeSH D015647

2,3,4,5-Tetrahydro-7,8-dihydroxy-1-phenyl-1H-3-benzazepine results in increased activity of protein:
- DOP1 (PMID 22292096)
